NEU1 (sialidase 1 (lysosomal sialidase))
Signalling relations curated in SPIKE. Organism: Homo sapiens.

Interacts with: GLB1 (IP) [PMID 16189514, 16314420]; EEF1A1 (IP) [PMID 16169070]; CTSA (IP) [PMID 16189514]; CCR5 (Y2H) [PMID 17145710]